Vindoline (cpd01143) in ModelSEED biochemistry

formula C25H33N2O6, charge 1, mass 456.0; SMILES CC[C@]12C=CC[NH+]3CC[C@@]4(c5ccc(OC)cc5N(C)[C@H]4[C@@](O)(C(=O)OC)[C@@H]1OC(C)=O)[C@@H]32; InChIKey CXBGOBGJHGGWIE-ACSXSLCXSA-O

Synonyms: (2beta,3beta,4beta,5alpha,12beta,19alpha)-4-acetoxy-3-hydroxy-16-methoxy-3-(methoxycarbonyl)-1-methyl-6,7-didehydroaspidospermidin-9-ium; 4beta-acetoxy-3beta-hydroxy-16-methoxy-3-(methoxycarbonyl)-1-methyl-6,7-didehydro-2beta,5alpha,12beta,19alpha-aspidospermidin-9-ium; methyl 4beta-acetyloxy-3beta-hydroxy-16-methoxy-1-methyl-6,7-didehydro-2beta,5alpha,12beta,19alpha-aspidospermidin-9-ium-3alpha-carboxylate; vindolinium cation

KEGG C01626; MetaCyc VINDOLINE; ChEBI 57753

Formed in:
- Acetyl-CoA + Deacetylvindoline <=> CoA + Vindoline (rxn02311, EC 2.3.1.107)
Consumed in:
- H+ + Vindoline + Catharanthine <=> 3',4'-Anhydrovinblastine (rxn04089)
- H+ + Vindoline + Catharanthine <=> alpha-3',4'-anhydrovinblastine (rxn24682)
- H2O2 + 2 H+ + Vindoline + Catharanthine => 2 H2O + alpha-3',4'-anhydrovinblastine radical (rxn58450)